Pathway figure: Calpain-2 as a therapeutic target for acute neuronal injury
Paper: Calpain-2 as a therapeutic target for acute neuronal injury. Yubin Wang, et al. Expert Opin Ther Targets. 2018 Jan;22(1):19-29. PMC6211856, F1
Possible Homo sapiens genes, matched automatically to the figure's text: MAPK1, MAPK3, RASGRF1, PTPN5, GRIN2B, MAPK14, MAPK12, MAPK13, MAPK11

Caption: Various pathways leading to neuronal death are represented in this figure. Calpain-2 activation is shown downstream of NR2B and its associated RasGRF1, which leads to ERK activation and calpain-2 phosphorylation/activation. Several targets of calpain-2 are also represented, including the STEP/p38 pathway, which has long been shown to contribute to neuronal death. Calpain has often been shown to trigger apoptosis through the degradation/inactivation of several pro-survival proteins and the degradation/activation of pro-death proteins. Several studies have also linked calpain activation to the regulation of autophagy, which is generally considered to be a pro-survival mechanism, and a recent report clearly showed that calpain-2 activation inhibits autophagy. Similarly, a calpain-cathepsin hypothesis for Alzheimer’s disease has been proposed, suggesting that calpain activation could elicit the release of lysosomal proteases in the cell cytosol, thus contributing to neuronal damage. Importantly, apoptotic pathways, autophagy and lysosomes are interacting with each other to provide a balance between cell survival and cell death. We previously reported that calpain, by truncating the C-terminal domain of mGluR1a eliminates the pro-survival effect of this receptor stimulation, while maintaining its pro-degenerating component, related to increase intracellular calcium release [].
